A KEGG ortholog group

## Reactions catalysed
UDP-D-galactose + GM2 <=> UDP + GM1 (R05941)
UDP-D-galactose + GD2 <=> UDP + GD1b (R05948)
UDP-D-galactose + GT2 <=> UDP + GT1c (R05953)
UDP-D-galactose + GA2 <=> UDP + Asialo-GM1 (R05956)
UDP-D-galactose + G13350 <=> UDP + G13351 (R13391)

## Pathways
Glycosylphosphatidylinositol (GPI)-anchor biosynthesis (map00563)
Glycosphingolipid biosynthesis - ganglio series (map00604)
Metabolic pathways (map01100)

## Functional classification
KEGG Orthology (KO) > Brite Hierarchies > Protein families: metabolism > Glycosyltransferases
Enzymes > 2. Transferases > 2.4  Glycosyltransferases > 2.4.1  Hexosyltransferases > 2.4.1.62  this ortholog
Glycosyltransferases > Glycan extension > Glycolipid
Glycosyltransferase reactions [br08203.html] > Galactosyltransferase reactions

Name of this ortholog: ganglioside galactosyltransferase
KEGG ortholog K00715
Symbol: B3GALT4
EC: 2.4.1.62

## Genes in model organisms
Homo sapiens (human): B3GALT4
Mus musculus (house mouse): B3galt4
Rattus norvegicus (rat): B3galt4
Danio rerio (zebrafish): b3galt4

## Cross-references
GO: 0047915
CAZy: GT31

## References
Amado M et al. A family of human beta3-galactosyltransferases. Characterization of four members of a UDP-galactose:beta-N-acetyl-glucosamine/beta-nacetyl-galactosamine beta-1,3-galactosyltransferase family. J Biol Chem 273:12770-8 (1998) PMID:9582303
